Organism: Cupriavidus metallidurans (strain ATCC 43123 / DSM 2839 / NBRC 102507 / CH34) (Ralstonia metallidurans)

Sub-pathway: phosphatidylethanolamine from CDP-diacylglycerol
Step 2 of 2: Phosphatidylserine decarboxylase proenzyme, gene psd (Rmet_0915), UniProt Q1LPX5, EC 4.1.1.65
  a 1,2-diacyl-sn-glycero-3-phospho-L-serine + H(+) = a 1,2-diacyl-sn-glycero-3-phosphoethanolamine + CO2 [RHEA:20828]
  Cofactors: pyruvate
  Location: Cell membrane; Peripheral membrane protein
  Function: Catalyzes the formation of phosphatidylethanolamine (PtdEtn) from phosphatidylserine (PtdSer).
  Evidence for the pathway: by sequence model

Pathway: phosphatidylethanolamine biosynthesis (phospholipid metabolism) in Cupriavidus metallidurans (strain ATCC 43123 / DSM 2839 / NBRC 102507 / CH34) (Ralstonia metallidurans).
